Possible Homo sapiens genes, matched automatically to the figure's text: ODF2, NDUFS7, GAPDHS, ASRGL1, UQCRC1, ACACB, LDHA, IDH3A, TPI1, GAPDH, MT-CO2

Caption: Signaling pathways associated with highly differentiated proteins in X spermatozoa. The illustration was prepared using Pathway Studio (Elsevier®, Ariadne Genomics, Inc.) after performing a literature search in the PubMed database.
Paper: New Biological Insights on X and Y Chromosome-Bearing Spermatozoa. Md Saidur Rahman, et al. Front Cell Dev Biol. 2019;7:388. PMC6985208, FIGURE 2
Pathway figure: Signaling pathways associated with highly differentiated proteins in X spermatozoa
